Nitrous oxide (cpd00659) in ModelSEED biochemistry

formula N2O, charge 0, mass 45.0; SMILES [N-]=[N+]=O; InChIKey GQPLMRYTRLFLPF-UHFFFAOYSA-N

Synonyms: Dinitrogen monoxide; Dinitrogen oxide; Distickstoffmonoxid; E942; Lachgas; N2O; NNO; Nitrous_oxide

KEGG C00887; MetaCyc NITROUS-OXIDE; ChEBI 17045; BiGG n2o

Formed in:
- NADH + H+ + 2 NO => H2O + NAD + Nitrous oxide (rxn01806, EC 1.7.1.14)
- 2 NO + AH2 <=> H2O + Nitrous oxide + A (rxn05801, EC 1.7.2.5)
- NADH + H+ + NO => H2O + NAD + Nitrous oxide (rxn06173, EC 1.7.99.7)
- H2O + N2 + A <=> Nitrous oxide + AH2 (rxn06246, EC 1.7.2.4)
- Nitrous oxide [inside] <=> Nitrous oxide [outside] (rxn08966)
- Quinol + 2 NO => H2O + Chinone + Nitrous oxide (rxn11932, EC 1.7.99.7)
- 2 NO + Ubiquinol-8 <=> H2O + Nitrous oxide + Q (rxn13863)
- 2 NO + Menaquinol <=> H2O + Nitrous oxide + mql7 (rxn16282, EC 1.7.5.2)
- NADPH + H+ + 2 NO => H2O + NADP + Nitrous oxide (rxn16283, EC 1.7.1.14)
- NO + Azide <=> N2 + Nitrous oxide (rxn16649, EC 1.7.1.14)
- NH3 + NO => H2O + Nitrous oxide (rxn16650, EC 1.7.1.14)
- 2 NO + Menaquinols <=> H2O + Nitrous oxide + Menaquinones (rxn22424, EC 1.7.5.2)
- H2O + N2 + 2 Cytochromes-C-Oxidized <=> 2 H+ + Nitrous oxide + 2 Cytochromes-C-Reduced (rxn22446, EC 1.7.2.4)
- H2O + N2 + Acceptor <=> Nitrous oxide + Donor-H2 (rxn28033, EC 1.7.99.6)
- NADH + 2 NO + CPLX0-2 <=> H2O + NAD + Nitrous oxide + CPLX0-1 (rxn28625, EC 1.18.1.-)
- 2 Cytochrome c2+ + 2 NO <=> H2O + 2 Cytochrome c3+ + Nitrous oxide (rxn39261)
- H2O + 2 Cytochrome c3+ + N2 <=> 2 Cytochrome c2+ + Nitrous oxide (rxn39362)
- 2 Nitroxyl => H2O + Nitrous oxide (rxn41272)
- 2 H+ + 2 NO + 2 e- <=> H2O + Nitrous oxide (rxn44201)
- 2 NO + a menaquinol <=> H2O + Nitrous oxide + a menaquinone (rxn49934)
- H2O + N2 + 2 Fe(III)-[cytochrome c] <=> 2 H+ + Nitrous oxide + 2 Fe(II)-[cytochrome c] (rxn51656)
- 4 NO => O2 + 2 Nitrous oxide (rxn57291)
- 2 H+ + 2 NO + 2 a reduced flavorubredoxin <=> H2O + Nitrous oxide + 2 an oxidized flavorubredoxin (rxn58160)
- 2 H+ [outside] + 2 NO [outside] + 2 e- [inside] <=> H2O [outside] + Nitrous oxide [outside] (rxn59152)
Consumed in:
- NADH + H+ + Nitrous oxide => H2O + NAD + N2 (rxn11937, EC 1.7.99.6)
- Nitrous oxide + Ubiquinol-8 <=> H2O + N2 + Q (rxn13864)
- H2O + Nitrous oxide + 2 Cytochromes-C-Oxidized <=> 2 H+ + 2 NO + 2 Cytochromes-C-Reduced (rxn20282, EC 1.7.2.5)
- H2O + Nitrous oxide + NAD-P-OR-NOP <=> H+ + 2 NO + NADH-P-OR-NOP (rxn22397, EC 1.7.1.14)
- H2O + Nitrous oxide + 2 Oxidized-Pseudoazurins <=> 2 H+ + 2 NO + Reduced-Pseudoazurins (rxn23072, EC 1.7.9.-)
- 2 H+ + Nitrous oxide + 2 e- <=> H2O + N2 (rxn41027)
- H2O + Nitrous oxide + 2 Oxidized-Pseudoazurins <=> 2 H+ + 2 NO + 2 Reduced-Pseudoazurins (rxn47723, EC 1.7.9.-)
- H2O + Nitrous oxide + 2 Fe(III)-[cytochrome c] <=> 2 H+ + 2 NO + 2 Fe(II)-[cytochrome c] (rxn49933)
- 2 H+ [outside] + Nitrous oxide [outside] + 2 e- [inside] <=> H2O [outside] + N2 [outside] (rxn59213)